A biosynthetic gene cluster
Organism: Aspergillus nidulans FGSC A4 (NCBI taxon 227321)
Biosynthetic class: NRPS, Type I
Locus: BN001303.1, positions 1428991-1441472
Annotation: completeness unknown, quality questionable.

Genes, in cluster order
- ANIA_10573 (CBF77085.1): cytochrome P450, putative (Eurofung). predicted role: biosynthetic, additional; domains p450
- ivoA (ANIA_10576, CBF77087.1): conserved hypothetical protein. predicted role: biosynthetic; domain order AMP-binding - PP-binding - Epimerization - Condensation_DCL
- ANIA_04640 (CBF77088.1): MFS transporter, putative (AFU_orthologue; AFUA_4G00260)

References: PMID 28108400, doi:10.1038/s41598-021-88693-8

This cluster makes N-Acetyltryptophan (MIBiG BGC0001679).

Compounds
- N-Acetyltryptophan: C13H14N2O3, 246.1004 Da; SMILES CC(=O)NC(CC1=CNC2=C1C=CC=C2)C(O)=O; bioactivity: inhibitor; database ids npatlas:NPA015473